Reaction catalysed:
- (S)-methylmalonyl-CoA + Na(+)(in) + H(+)(out) = propanoyl-CoA + Na(+)(out) + CO2
Rhea reactions: (S)-methylmalonyl-CoA + Na(+)(in) + H(+)(out) = propanoyl-CoA + Na(+)(out) + CO2 (RHEA:21396)
Cofactors recorded on its proteins: biotin (2)

Swiss-Prot proteins (9 in 2 organisms):
- Propionigenium modestum: mmdA (O54028), mmdB (O54031), mmdC (O54030), mmdD (O54029)
- Veillonella parvula (Staphylococcus parvulus): mmdA (Q57079), mmdB (Q57286), mmdC (Q57111), mmdD (Q56724), mmdE (Q57490)

This is EC 7.2.4.3, (S)-methylmalonyl-CoA decarboxylase (sodium-transporting).
Other names: (S)-2-methyl-3-oxopropanoyl-CoA carboxy-lyase; (S)-methylmalonyl-CoA carboxy-lyase; methylmalonyl-coenzyme A decarboxylase
Class: Translocases (EC 7.-.-.-) > Catalysing the translocation of inorganic cations (EC 7.2.-.-) > Linked to decarboxylation (EC 7.2.4.-)
Comments:
- This bacterial enzyme couples the decarboxylation of (S)-methylmalonyl-CoA to propanoyl-CoA to the vectorial transport of Na(+) across the cytoplasmic membrane, thereby creating a sodium ion motive force that is used for ATP synthesis.
- It is a membrane-associated biotin protein and is strictly dependent on sodium ions for activity.
- Formerly EC 4.1.1.41.
